One subsystem of OptFlux repository model iBif452, a genome-scale metabolic model of an organism that the file does not name: 10 reactions and 1 gene.

reaction | equation | compartment | EC | gene rule | PMID
fatty-acid-CoA thioesterase (decanoate) | H2O_H2O + Decanoyl-CoA (n-C10:0CoA)_C31H54N7O17P3S => H+ + Coenzyme A_C21H36N7O16P3S + Decanoate (n-C10:0)_C10H20O2 | cytosol | 3.1.2.2 | BIFADO_00673 | -
fatty-acid-CoA thioesterase (dodecanoate) | H2O_H2O + Dodecanoyl-CoA (n-C12:0CoA)_C33H58N7O17P3S => H+ + Coenzyme A_C21H36N7O16P3S + Dodecanoate (n-C12:0)_C12H24O2 | cytosol | 3.1.2.2 | BIFADO_00673 | -
fatty-acid-CoA thioesterase (tetradecanoate) | H2O_H2O + Tetradecanoyl-CoA (n-C14:0CoA)_C35H62N7O17P3S => H+ + Coenzyme A_C21H36N7O16P3S + tetradecanoate (n-C14:0)_C14H28O2 | cytosol | 3.1.2.2 | BIFADO_00673 | -
fatty-acid-CoA thioesterase (tetradecenoate) | H2O_H2O + Tetradecenoyl-CoA (n-C14:1CoA)_C35H56N7O17P3S => H+ + Coenzyme A_C21H36N7O16P3S + tetradecenoate (n-C14:1)_C14H25O2 | cytosol | - | BIFADO_00673 | -
fatty-acid-CoA thioesterase (hexadecanoate) | H2O_H2O + Palmitoyl-CoA (n-C16:0CoA)_C37H66N7O17P3S => H+ + Coenzyme A_C21H36N7O16P3S + Hexadecanoate (n-C16:0)_C16H32O2 | cytosol | 3.1.2.2, 3.1.2.22 | BIFADO_00673 | -
fatty-acid-CoA thioesterase (hexadecenoate) | H2O_H2O + Hexadecenoyl-CoA (n-C16:1CoA)_C37H60N7O17P3S => H+ + Coenzyme A_C21H36N7O16P3S + Hexadecenoate (n-C16:1)_C16H29O2 | cytosol | - | BIFADO_00673 | -
fatty-acid-CoA thioesterase (octadecanoate) | H2O_H2O + Stearoyl-CoA (n-C18:0CoA)_C39H70N7O17P3S => H+ + Coenzyme A_C21H36N7O16P3S + octadecanoate (n-C18:0)_C18H36O2 | cytosol | 3.1.2.2 | BIFADO_00673 | -
fatty-acid-CoA thioesterase (octadecenoate) | H2O_H2O + Octadecenoyl-CoA (n-C18:1CoA)_C39H64N7O17P3S => H+ + Coenzyme A_C21H36N7O16P3S + octadecenoate (n-C18:1)_C18H33O2 | cytosol | - | BIFADO_00673 | -
fatty-acid-CoA thioesterase (hexanoate) | H2O_H2O + Hexanoyl-CoA (n-C6:0CoA)_C27H46N7O17P3S => H+ + Coenzyme A_C21H36N7O16P3S + Hexanoate (n-C6:0)_C6H12O2 | cytosol | - | BIFADO_00673 | -
fatty-acid-CoA thioesterase (octanoate) | H2O_H2O + Octanoyl-CoA (n-C8:0CoA)_C29H50N7O17P3S => H+ + Coenzyme A_C21H36N7O16P3S + octanoate (n-C8:0)_C8H16O2 | cytosol | - | BIFADO_00673 | -

Subsystem: Biosynthesis of unsaturated fatty acids